EC 2.7.11.26: tau-protein kinase (BRENDA) (part 4 of 9)
IC50 in Homo sapiens: 0.00021 mM for 2-(benzylsulfanyl)-5-(2,3-dihydro-1-benzofuran-5-yl)-1,3,4-oxadiazole (in 25 mM HEPES, pH 7.5, 10 mM magnesium acetate, 1 mM dithiothreitol, and 0.01% bovine serum albumin) [Saitoh 2009]; 0.00022 mM for 2-(2,3-dihydro-1-benzofuran-5-yl)-5-[(4-methoxybenzyl)sulfanyl]-1,3,4-oxadiazole (in 25 mM HEPES, pH 7.5, 10 mM magnesium acetate, 1 mM dithiothreitol, and 0.01% bovine serum albumin) [Saitoh 2009]; 0.00028 mM for 2-[(4-chlorobenzyl)sulfanyl]-5-(2,3-dihydro-1-benzofuran-5-yl)-1,3,4-oxadiazole (in 25 mM HEPES, pH 7.5, 10 mM magnesium acetate, 1 mM dithiothreitol, and 0.01% bovine serum albumin) [Saitoh 2009]; 0.00033 mM for 5-(2,3-dihydro-1-benzofuran-5-yl)-N-(3-fluorobenzyl)-1,3,4-oxadiazol-2-amine (in 25 mM HEPES, pH 7.5, 10 mM magnesium acetate, 1 mM dithiothreitol, and 0.01% bovine serum albumin) [Saitoh 2009]; 0.00034 mM for 2-(2,3-dihydro-1-benzofuran-5-yl)-5-[2-(3-fluorophenyl)ethyl]-1,3,4-oxadiazole (in 25 mM HEPES, pH 7.5, 10 mM magnesium acetate, 1 mM dithiothreitol, and 0.01% bovine serum albumin) [Saitoh 2009]; 0.00063 mM for methyl 3-([[5-(2,3-dihydro-1-benzofuran-5-yl)-1,3,4-oxadiazol-2-yl]sulfanyl]methyl)benzoate (in 25 mM HEPES, pH 7.5, 10 mM magnesium acetate, 1 mM dithiothreitol, and 0.01% bovine serum albumin) [Saitoh 2009]; 0.00068 mM for 2-(2,3-dihydro-1-benzofuran-5-yl)-5-[[(3-fluorophenyl)sulfanyl]methyl]-1,3,4-oxadiazole (in 25 mM HEPES, pH 7.5, 10 mM magnesium acetate, 1 mM dithiothreitol, and 0.01% bovine serum albumin) [Saitoh 2009]; 0.00014 mM for 3-(5-bromo-1-(3-(1H-imidazol-1-yl)propyl)-1H-indol-3-yl)-4-(1H-pyrrolo[3,2-b]pyridin-1-yl)-1H-pyrrole-2,5-dione [Ye 2009]; 0.0002 mM for staurosporine [Ye 2009]; 0.00026 mM for 3-(1-(2-(1H-imidazol-1-yl)ethyl)-1H-indol-3-yl)-4-(1H-pyrrolo[3,2-b]pyridin-1-yl)-1H-pyrrole-2,5-dione [Ye 2009]; 0.00031 mM for 3-(6-fluoro-1-(3-(1H-imidazol-1-yl)propyl)-1H-indol-3-yl)-4-(1H-pyrrolo[3,2-b]pyridin-1-yl)-1H-pyrrole-2,5-dione [Ye 2009]; 0.00048 mM for 3-(5-methoxy-1-(3-(1H-imidazol-1-yl)propyl)-1H-indol-3-yl)-4-(1H-pyrrolo[3,2-b]pyridin-1-yl)-1H-pyrrole-2,5-dione [Ye 2009]; 0.00055 mM for 3-(1-(3-(1H-imidazol-1-yl)propyl)-1H-indol-3-yl)-4-(1H-pyrrolo[3,2-b]pyridin-1-yl)-1H-pyrrole-2,5-dione [Ye 2009]; 0.00066 mM for 3-(1-(3-(1H-imidazol-1-yl)propyl)-1H-indol-3-yl)-4-(1-methyl-1H-pyrrolo[3,2-b]pyridin-3-yl)-1H-pyrrole-2,5-dione [Ye 2009]; 0.00076 mM for 3-(1-methyl-1H-pyrrolo[3,2-b]pyridin-3-yl)-4-(1-(3-morpholinopropyl)-1H-indol-3-yl)-1H-pyrrole-2,5-dione [Ye 2009]
IC50 in Homo sapiens: 0.00085 mM for 3-(1-(4-(1H-imidazol-1-yl)butyl)-1H-indol-3-yl)-4-(1H-pyrrolo[3,2-b]pyridin-1-yl)-1H-pyrrole-2,5-dione [Ye 2009]; 0.0009 mM for 3-(1-methyl-1H-pyrrolo[3,2-b]pyridin-3-yl)-4-(1-(2-morpholinoethyl)-1H-indol-3-yl)-1H-pyrrole-2,5-dione [Ye 2009]; 0.00095 mM for 3-(6-bromo-1-(3-(1H-imidazol-1-yl)propyl)-1H-indol-3-yl)-4-(1H-pyrrolo[3,2-b]pyridin-1-yl)-1H-pyrrole-2,5-dione [Ye 2009]; 0.00114 mM for 3-(1-(3-hydroxypropyl)-1H-indol-3-yl)-4-(1-methyl-1H-pyrrolo[3,2-b]pyridin-3-yl)-1H-pyrrole-2,5-dione [Ye 2009]; 0.00179 mM for 3-(1-(3-morpholinopropyl)-1H-indol-3-yl)-4-(1H-pyrrolo[3,2-b]pyridin-1-yl)-1H-pyrrole-2,5-dione [Ye 2009]; 0.00226 mM for 3-(6-bromo-1-(3-(dimethylamino)propyl)-1H-indol-3-yl)-4-(1H-pyrrolo[3,2-b]pyridin-1-yl)-1H-pyrrole-2,5-dione [Ye 2009]; 0.01244 mM for 3-(6-fluoro-1-(3-(dimethylamino)propyl)-1H-indol-3-yl)-4-(1H-pyrrolo[3,2-b]pyridin-1-yl)-1H-pyrrole-2,5-dione [Ye 2009]; 0.01245 mM for 3-(1-(3-(piperidin-1-yl)propyl)-1H-indol-3-yl)-4-(1H-pyrrolo[3,2-b]pyridin-1-yl)-1H-pyrrole-2,5-dione [Ye 2009]; 0.01358 mM for 3-(1-(3-(dimethylamino)propyl)-1H-indol-3-yl)-4-(1H-pyrrolo[3,2-b]pyridin-1-yl)-1H-pyrrole-2,5-dione [Ye 2009]; 0.02246 mM for 3-(5-methoxy-1-(3-(dimethylamino)propyl)-1H-indol-3-yl)-4-(1H-pyrrolo[3,2-b]pyridin-1-yl)-1H-pyrrole-2,5-dione [Ye 2009]; 0.0306 mM for 3-(1H-indol-3-yl)-4-(1H-pyrrolo[3,2-b]pyridin-1-yl)-1H-pyrrole-2,5-dione [Ye 2009]; 0.07334 mM for 3-(1-(3-(1H-imidazol-1-yl)propyl)-1H-indol-3-yl)-1-phenyl-4-(1H-pyrrolo[3,2-b]pyridin-1-yl)-1H-pyrrole-2,5-dione [Ye 2009]; 0.0000008 mM for N-[5-bromo-6-(4-hydroxyphenyl)-1H-pyrazolo[3,4-b]pyridin-3-yl]cyclopropanecarboxamide [Goodarzi 2009]; 0.000001 mM for N-[5-chloro-6-(4-hydroxyphenyl)-1H-pyrazolo[3,4-b]pyridin-3-yl]cyclopropanecarboxamide [Goodarzi 2009]; 0.000001 mM for N-[5-bromo-6-(4-hydroxyphenyl)-1H-pyrazolo[3,4-b]pyridin-3-yl]-4-methylpiperidine-1-carboxamide [Goodarzi 2009]; 0.000004 mM for N-[5-bromo-6-(4-hydroxyphenyl)-1H-pyrazolo[3,4-b]pyridin-3-yl]-4-(4-ethylpiperazin-1-yl)butanamide [Goodarzi 2009]; 0.000005 mM for N-[4-[3-(morpholin-4-yl)propyl]-5-phenyl-1H-pyrazolo[3,4-c]pyridazin-3-yl]butanamide [Goodarzi 2009]; 0.000005 mM for N-[4-[ethyl(piperidin-1-ylmethyl)amino]-5-phenyl-1H-pyrazolo[3,4-c]pyridazin-3-yl]butanamide [Goodarzi 2009]; 0.000005 mM for N-[5-(6,6-difluorocyclohexa-1,3-dien-1-yl)-4-[3-(dimethylamino)propyl]-1H-pyrazolo[3,4-c]pyridazin-3-yl]butanamide [Goodarzi 2009]; 0.000005 mM for N-[6-(3-bromo-4-hydroxyphenyl)-1H-pyrazolo[3,4-b]pyridin-3-yl]cyclopropanecarboxamide [Goodarzi 2009]
IC50 in Homo sapiens: 0.000005 mM for N-(5-phenyl-1H-pyrazolo[3,4-b]pyridin-3-yl)cyclopentanecarboxamide [Goodarzi 2009]; 0.000006 mM for N-[6-(4-hydroxyphenyl)-5-methyl-1H-pyrazolo[3,4-b]pyridin-3-yl]cyclopropanecarboxamide [Goodarzi 2009]; 0.000007 mM for N-(5-phenyl-1H-pyrazolo[3,4-c]pyridin-3-yl)butanamide [Goodarzi 2009]; 0.000007 mM for N-[4-[3-(4-ethylpiperazin-1-yl)propyl]-5-phenyl-1H-pyrazolo[3,4-c]pyridazin-3-yl]butanamide [Goodarzi 2009]; 0.000007 mM for N-[6-(3-chloro-4-hydroxyphenyl)-1H-pyrazolo[3,4-b]pyridin-3-yl]cyclopropanecarboxamide [Goodarzi 2009]; 0.000007 mM for N-[5-bromo-6-(thiophen-2-yl)-1H-pyrazolo[3,4-b]pyridin-3-yl]cyclopropanecarboxamide [Goodarzi 2009]; 0.000007 mM for N-[5-bromo-6-(furan-2-yl)-1H-pyrazolo[3,4-b]pyridin-3-yl]cyclopropanecarboxamide [Goodarzi 2009]; 0.000007 mM for N-[5-(2,3-difluorophenyl)-1H-pyrazolo[3,4-b]pyridin-3-yl]butanamide [Goodarzi 2009]; 0.000008 mM for N-[6-(4-hydroxyphenyl)-1H-pyrazolo[3,4-b]pyridin-3-yl]cyclopropanecarboxamide [Goodarzi 2009]; 0.000008 mM for N-[6-(3,4-dihydroxyphenyl)-1H-pyrazolo[3,4-b]pyridin-3-yl]cyclopropanecarboxamide [Goodarzi 2009]; 0.000009 mM for N-[4-[methyl(piperidin-1-yl)amino]-5-phenyl-1H-pyrazolo[3,4-c]pyridazin-3-yl]butanamide [Goodarzi 2009]; 0.000011 mM for N-[5-phenyl-4-[3-(pyrrolidin-1-yl)propyl]-1H-pyrazolo[3,4-c]pyridazin-3-yl]butanamide [Goodarzi 2009]; 0.000011 mM for N-[5-(pyridin-3-yl)-1H-pyrazolo[3,4-b]pyridin-3-yl]butanamide [Goodarzi 2009]; 0.000012 mM for N-[6-(3-hydroxyphenyl)-1H-pyrazolo[3,4-b]pyridin-3-yl]cyclopropanecarboxamide [Goodarzi 2009]; 0.000012 mM for N-[6-(4-hydroxyphenyl)-1H-pyrazolo[3,4-b]pyridin-3-yl]-4-methylpiperidine-1-carboxamide [Goodarzi 2009]; 0.000014 mM for 3-benzyl-N-[5-bromo-6-(furan-2-yl)-1H-pyrazolo[3,4-b]pyridin-3-yl]pyrrolidine-1-carboxamide [Goodarzi 2009]; 0.000015 mM for N-[6-(4-hydroxyphenyl)-1H-indazol-3-yl]cyclopropanecarboxamide [Goodarzi 2009]; 0.000016 mM for N-[5-bromo-6-(tetrahydrothiophen-3-yl)-1H-pyrazolo[3,4-b]pyridin-3-yl]cyclopropanecarboxamide [Goodarzi 2009]; 0.000018 mM for N-[5-bromo-6-(thiophen-2-yl)-1H-pyrazolo[3,4-b]pyridin-3-yl]-2-(4-methylpiperidin-1-yl)acetamide [Goodarzi 2009]; 0.000018 mM for N-[5-(2-fluorophenyl)-1H-pyrazolo[3,4-b]pyridin-3-yl]butanamide [Goodarzi 2009]; 0.000019 mM for 2-methyl-N-(5-phenyl-1H-pyrazolo[3,4-b]pyridin-3-yl)propanamide [Goodarzi 2009]; 0.00002 mM for 3-[(3,5-dichloro-4-hydroxyphenyl)amino]-4-(3-nitrophenyl)-1H-pyrrole-2,5-dione [Goodarzi 2009]; 0.00002 mM for N-[5-(3-fluorophenyl)-1H-pyrazolo[3,4-b]pyridin-3-yl]butanamide [Goodarzi 2009]
IC50 in Homo sapiens: 0.000021 mM for 2-(3-ethylpiperazin-1-yl)-N-[6-(3-hydroxyphenyl)-1H-pyrazolo[3,4-b]pyridin-3-yl]acetamide [Goodarzi 2009]; 0.000022 mM for N-[4-[3-(dimethylamino)propyl]-5-phenyl-1H-pyrazolo[3,4-c]pyridazin-3-yl]butanamide [Goodarzi 2009]; 0.000024 mM for N-[6-(4-hydroxyphenyl)-5-phenyl-1H-pyrazolo[3,4-b]pyridin-3-yl]cyclopropanecarboxamide [Goodarzi 2009]; 0.000026 mM for 2-chloro-5-[[4-(3-nitrophenyl)-2,5-dioxo-2,5-dihydro-1H-pyrrol-3-yl]amino]benzoic acid [Goodarzi 2009]; 0.000027 mM for N-[5-(2-chlorophenyl)-1H-pyrazolo[3,4-b]pyridin-3-yl]butanamide [Goodarzi 2009]; 0.000028 mM for 2-chloro-5-[[4-(2-nitrophenyl)-2,5-dioxo-2,5-dihydro-1H-pyrrol-3-yl]amino]benzoic acid [Goodarzi 2009]; 0.000035 mM for N-[6-(furan-3-yl)-1H-indazol-3-yl]cyclopropanecarboxamide [Goodarzi 2009]; 0.000036 mM for N-[6-(2-hydroxyphenyl)-1H-pyrazolo[3,4-b]pyridin-3-yl]cyclopropanecarboxamide [Goodarzi 2009]; 0.000039 mM for N-[6-(thiophen-2-yl)-1H-pyrazolo[3,4-b]pyridin-3-yl]cyclopropanecarboxamide [Goodarzi 2009]; 0.000042 mM for N-[6-(1H-indol-5-yl)-1H-indazol-3-yl]cyclopropanecarboxamide [Goodarzi 2009]; 0.000043 mM for N-(5-phenyl-1H-pyrazolo[3,4-b]pyridin-3-yl)propanamide [Goodarzi 2009]; 0.000052 mM for 3-[(3,5-dichloro-4-hydroxyphenyl)amino]-4-(2-nitrophenyl)-1H-pyrrole-2,5-dione [Goodarzi 2009]; 0.000056 mM for N-(5-phenyl-1H-pyrazolo[3,4-b]pyridin-3-yl)butanamide [Goodarzi 2009]; 0.000058 mM for 3-(3-chlorophenyl)-4-[(3,5-dichloro-4-hydroxyphenyl)amino]-1H-pyrrole-2,5-dione [Goodarzi 2009]; 0.000059 mM for 3-[(3-chloro-4-hydroxyphenyl)amino]-4-(3-nitrophenyl)-1H-pyrrole-2,5-dione [Goodarzi 2009]; 0.00007 mM for 3-[(3-chlorophenyl)amino]-4-(3-nitrophenyl)-1H-pyrrole-2,5-dione [Goodarzi 2009]; 0.000071 mM for 3-[(3,5-dichloro-4-hydroxyphenyl)amino]-4-(4-nitrophenyl)-1H-pyrrole-2,5-dione [Goodarzi 2009]; 0.000074 mM for 2-chloro-5-[[4-(2-chlorophenyl)-2,5-dioxo-2,5-dihydro-1H-pyrrol-3-yl]amino]benzoic acid [Goodarzi 2009]; 0.000075 mM for N-(5-bromo-6-phenyl-1H-pyrazolo[3,4-b]pyridin-3-yl)cyclopropanecarboxamide [Goodarzi 2009]; 0.000076 mM for 2-chloro-5-[[4-(3-chlorophenyl)-2,5-dioxo-2,5-dihydro-1H-pyrrol-3-yl]amino]benzoic acid [Goodarzi 2009]; 0.000079 mM for 3-[[4-(3-nitrophenyl)-2,5-dioxo-2,5-dihydro-1H-pyrrol-3-yl]amino]benzoic acid [Goodarzi 2009]; 0.000082 mM for 3-[(3,5-dichloro-4-hydroxyphenyl)amino]-4-(2-methoxyphenyl)-1H-pyrrole-2,5-dione [Goodarzi 2009]; 0.000083 mM for 3-[(3,5-dichloro-4-hydroxyphenyl)amino]-4-(4-methoxyphenyl)-1H-pyrrole-2,5-dione [Goodarzi 2009]
IC50 in Homo sapiens: 0.000085 mM for 2-chloro-5-[[4-(3-methoxyphenyl)-2,5-dioxo-2,5-dihydro-1H-pyrrol-3-yl]amino]benzoic acid [Goodarzi 2009]; 0.000087 mM for N-(5-cyano-6-phenyl-1H-pyrazolo[3,4-b]pyridin-3-yl)cyclopropanecarboxamide [Goodarzi 2009]; 0.000091 mM for 3-(4-chlorophenyl)-4-[(3,5-dichloro-4-hydroxyphenyl)amino]-1H-pyrrole-2,5-dione [Goodarzi 2009]; 0.000093 mM for 3-(2-chlorophenyl)-4-[(3,5-dichloro-4-hydroxyphenyl)amino]-1H-pyrrole-2,5-dione [Goodarzi 2009]; 0.000094 mM for 3-[(3-chloro-4-hydroxyphenyl)amino]-4-(3-chlorophenyl)-1H-pyrrole-2,5-dione [Goodarzi 2009]; 0.000099 mM for N-(5-phenyl-1H-indazol-3-yl)butanamide [Goodarzi 2009]; 0.000099 mM for N-[6-(tetrahydrothiophen-3-yl)-1H-pyrazolo[3,4-b]pyridin-3-yl]cyclopropanecarboxamide [Goodarzi 2009]; 0.000104 mM for 3-[(3-chlorophenyl)amino]-4-(2-nitrophenyl)-1H-pyrrole-2,5-dione [Goodarzi 2009]; 0.000104 mM for 3-[(3-chloro-4-hydroxyphenyl)amino]-4-(2-nitrophenyl)-1H-pyrrole-2,5-dione [Goodarzi 2009]; 0.000109 mM for 2-chloro-5-[[4-(4-chlorophenyl)-2,5-dioxo-2,5-dihydro-1H-pyrrol-3-yl]amino]benzoic acid [Goodarzi 2009]; 0.00011 mM for 3-(2-methoxyphenyl)-4-[[4-(methylsulfanyl)phenyl]amino]-1H-pyrrole-2,5-dione [Goodarzi 2009]; 0.000114 mM for 3-[(3-chlorophenyl)amino]-4-(2-methoxyphenyl)-1H-pyrrole-2,5-dione [Goodarzi 2009]; 0.000123 mM for 3-[(4-hydroxyphenyl)amino]-4-(3-nitrophenyl)-1H-pyrrole-2,5-dione [Goodarzi 2009]; 0.000125 mM for N-[6-(3-methoxyphenyl)-1H-pyrazolo[3,4-b]pyridin-3-yl]cyclopropanecarboxamide [Goodarzi 2009]; 0.000131 mM for 3-(2,3-dihydro-1H-indol-1-yl)-4-(2-nitrophenyl)-1H-pyrrole-2,5-dione [Goodarzi 2009]; 0.000134 mM for 3-[[4-(3-chlorophenyl)-2,5-dioxo-2,5-dihydro-1H-pyrrol-3-yl]amino]benzoic acid [Goodarzi 2009]; 0.000136 mM for 3-[[4-(2-chlorophenyl)-2,5-dioxo-2,5-dihydro-1H-pyrrol-3-yl]amino]benzoic acid [Goodarzi 2009]; 0.000139 mM for 3-[(3-chloro-4-hydroxyphenyl)amino]-4-(2-methoxyphenyl)-1H-pyrrole-2,5-dione [Goodarzi 2009]; 0.000141 mM for 3-(3-nitrophenyl)-4-(phenylamino)-1H-pyrrole-2,5-dione [Goodarzi 2009]; 0.000141 mM for N-[6-(furan-2-yl)-1H-pyrazolo[3,4-b]pyridin-3-yl]cyclopropanecarboxamide [Goodarzi 2009]; 0.000142 mM for 3-[(3,5-dichloro-4-hydroxyphenyl)amino]-4-(3-methoxyphenyl)-1H-pyrrole-2,5-dione [Goodarzi 2009]; 0.000143 mM for 2-chloro-5-[(2,5-dioxo-4-phenyl-2,5-dihydro-1H-pyrrol-3-yl)amino]benzoic acid [Goodarzi 2009]; 0.000149 mM for 3-[(3,5-dichloro-4-hydroxyphenyl)amino]-4-phenyl-1H-pyrrole-2,5-dione [Goodarzi 2009]; 0.000152 mM for 3-[(3-chloro-4-hydroxyphenyl)amino]-4-(2-chlorophenyl)-1H-pyrrole-2,5-dione [Goodarzi 2009]
IC50 in Homo sapiens: 0.000152 mM for 3-[[4-(methylsulfanyl)phenyl]amino]-4-(3-nitrophenyl)-1H-pyrrole-2,5-dione [Goodarzi 2009]; 0.000156 mM for 3-[(3-chlorophenyl)amino]-4-(4-methoxyphenyl)-1H-pyrrole-2,5-dione [Goodarzi 2009]; 0.000161 mM for 3-(2-chlorophenyl)-4-[[4-(methylsulfanyl)phenyl]amino]-1H-pyrrole-2,5-dione [Goodarzi 2009]; 0.000161 mM for 3-(2,3-dihydro-1H-indol-1-yl)-4-(3-nitrophenyl)-1H-pyrrole-2,5-dione [Goodarzi 2009]; 0.000169 mM for N-[5-(naphthalen-2-yl)-1H-pyrazolo[3,4-b]pyridin-3-yl]butanamide [Goodarzi 2009]; 0.000173 mM for 3-[(3-chloro-4-hydroxyphenyl)amino]-4-(4-chlorophenyl)-1H-pyrrole-2,5-dione [Goodarzi 2009]; 0.000186 mM for 3-[[4-(4-chlorophenyl)-2,5-dioxo-2,5-dihydro-1H-pyrrol-3-yl]amino]benzoic acid [Goodarzi 2009]; 0.000187 mM for 3-(2,3-dihydro-1H-indol-1-yl)-4-(2-methoxyphenyl)-1H-pyrrole-2,5-dione [Goodarzi 2009]; 0.000195 mM for 3-(2-chlorophenyl)-4-[(3-chlorophenyl)amino]-1H-pyrrole-2,5-dione [Goodarzi 2009]; 0.000195 mM for 3-[[4-(3-methoxyphenyl)-2,5-dioxo-2,5-dihydro-1H-pyrrol-3-yl]amino]benzoic acid [Goodarzi 2009]; 0.000203 mM for 3-(3-methoxyphenyl)-4-[[4-(methylsulfanyl)phenyl]amino]-1H-pyrrole-2,5-dione [Goodarzi 2009]; 0.000214 mM for 3-[[4-(4-methoxyphenyl)-2,5-dioxo-2,5-dihydro-1H-pyrrol-3-yl]amino]benzoic acid [Goodarzi 2009]; 0.000215 mM for N-[6-(thiophen-2-yl)-1H-indazol-3-yl]cyclopropanecarboxamide [Goodarzi 2009]; 0.000216 mM for 3-(2-chlorophenyl)-4-(phenylamino)-1H-pyrrole-2,5-dione [Goodarzi 2009]; 0.000216 mM for 3-(2-methoxyphenyl)-4-(phenylamino)-1H-pyrrole-2,5-dione [Goodarzi 2009]; 0.000234 mM for N-(5-chloro-6-phenyl-1H-pyrazolo[3,4-b]pyridin-3-yl)cyclopropanecarboxamide [Goodarzi 2009]; 0.000236 mM for 3-[(3-hydroxyphenyl)amino]-4-(3-nitrophenyl)-1H-pyrrole-2,5-dione [Goodarzi 2009]; 0.000241 mM for N-[5-(naphthalen-1-yl)-1H-pyrazolo[3,4-b]pyridin-3-yl]butanamide [Goodarzi 2009]; 0.000243 mM for 3-(4-methoxyphenyl)-4-[[4-(methylsulfanyl)phenyl]amino]-1H-pyrrole-2,5-dione [Goodarzi 2009]; 0.00025 mM for 4,5-diphenyl-1H-pyrazolo[3,4-c]pyridazin-3-amine [Goodarzi 2009]; 0.000251 mM for 3-[(3-hydroxyphenyl)amino]-4-(2-nitrophenyl)-1H-pyrrole-2,5-dione [Goodarzi 2009]; 0.000257 mM for 3-[(3-chlorophenyl)amino]-4-(3-methoxyphenyl)-1H-pyrrole-2,5-dione [Goodarzi 2009]; 0.000259 mM for 3-[(3-hydroxyphenyl)amino]-4-(2-methoxyphenyl)-1H-pyrrole-2,5-dione [Goodarzi 2009]; 0.000291 mM for 3-[(2,5-dioxo-4-phenyl-2,5-dihydro-1H-pyrrol-3-yl)amino]benzoic acid [Goodarzi 2009]; 0.000291 mM for N-(5-phenyl-1H-pyrazolo[3,4-b]pyridin-3-yl)acetamide [Goodarzi 2009]
IC50 in Homo sapiens: 0.000301 mM for 3-[(3-chlorophenyl)amino]-4-phenyl-1H-pyrrole-2,5-dione [Goodarzi 2009]; 0.000317 mM for 3-(4-chlorophenyl)-4-[(4-hydroxyphenyl)amino]-1H-pyrrole-2,5-dione [Goodarzi 2009]; 0.00032 mM for N-[6-(2H-pyrrol-2-yl)-1H-indazol-3-yl]cyclopropanecarboxamide [Goodarzi 2009]; 0.000329 mM for N-[6-(thiophen-3-yl)-1H-indazol-3-yl]cyclopropanecarboxamide [Goodarzi 2009]; 0.000337 mM for 3-(2-chlorophenyl)-4-(2,3-dihydro-1H-indol-1-yl)-1H-pyrrole-2,5-dione [Goodarzi 2009]; 0.000356 mM for N-[5-(4,4,5,5-tetramethyl-1,3,2-dioxaborolan-2-yl)-1H-pyrazolo[3,4-b]pyridin-3-yl]butanamide [Goodarzi 2009]; 0.000374 mM for 3-(2-chlorophenyl)-4-[(3-hydroxyphenyl)amino]-1H-pyrrole-2,5-dione [Goodarzi 2009]; 0.000383 mM for N-(5-bromo-6-phenyl-1H-pyrazolo[3,4-b]pyridin-3-yl)-4-methylpiperidine-1-carboxamide [Goodarzi 2009]; 0.00039 mM for 3-(4-methoxyphenyl)-4-(phenylamino)-1H-pyrrole-2,5-dione [Goodarzi 2009]; 0.000392 mM for 3-[[4-(methylsulfanyl)phenyl]amino]-4-(4-nitrophenyl)-1H-pyrrole-2,5-dione [Goodarzi 2009]; 0.000404 mM for 3-[[4-(methylsulfanyl)phenyl]amino]-4-phenyl-1H-pyrrole-2,5-dione [Goodarzi 2009]; 0.000407 mM for 3-(4-chlorophenyl)-4-[(3-hydroxyphenyl)amino]-1H-pyrrole-2,5-dione [Goodarzi 2009]; 0.000415 mM for N-(5,6-diphenyl-1H-pyrazolo[3,4-b]pyridin-3-yl)cyclopropanecarboxamide [Goodarzi 2009]; 0.000425 mM for N-(6-phenyl-1H-pyrazolo[3,4-b]pyridin-3-yl)cyclopropanecarboxamide [Goodarzi 2009]; 0.00043 mM for 5-phenyl-1H-pyrazolo[3,4-b]pyridin-3-amine [Goodarzi 2009]; 0.000443 mM for N-[5-(pyridin-4-yl)-1H-pyrazolo[3,4-b]pyridin-3-yl]butanamide [Goodarzi 2009]; 0.000447 mM for 3-(4-chlorophenyl)-4-[(3-chlorophenyl)amino]-1H-pyrrole-2,5-dione [Goodarzi 2009]; 0.00046 mM for 3-(3-chlorophenyl)-4-(2,3-dihydro-1H-indol-1-yl)-1H-pyrrole-2,5-dione [Goodarzi 2009]; 0.000472 mM for 3-[(3-hydroxyphenyl)amino]-4-(3-methoxyphenyl)-1H-pyrrole-2,5-dione [Goodarzi 2009]; 0.000481 mM for 3-[(3-hydroxyphenyl)amino]-4-(4-methoxyphenyl)-1H-pyrrole-2,5-dione [Goodarzi 2009]; 0.000481 mM for N-[6-(3-sulfamoylphenyl)-1H-indazol-3-yl]cyclopropanecarboxamide [Goodarzi 2009]; 0.000498 mM for N-(6-phenyl-1H-indazol-3-yl)cyclopropanecarboxamide [Goodarzi 2009]; 0.000514 mM for 3-(4-chlorophenyl)-4-(phenylamino)-1H-pyrrole-2,5-dione [Goodarzi 2009]; 0.000529 mM for 3-(4-chlorophenyl)-4-[[4-(methylsulfanyl)phenyl]amino]-1H-pyrrole-2,5-dione [Goodarzi 2009]; 0.00053 mM for 5-phenyl-1H-pyrazolo[3,4-c]pyridazin-3-amine [Goodarzi 2009]; 0.000532 mM for 3-(3-chlorophenyl)-4-[[4-(methylsulfanyl)phenyl]amino]-1H-pyrrole-2,5-dione [Goodarzi 2009]
IC50 in Homo sapiens: 0.00059 mM for 3-phenyl-4-(phenylamino)-1H-pyrrole-2,5-dione [Goodarzi 2009]; 0.000691 mM for N-(4,5-diphenyl-1H-pyrazolo[3,4-c]pyridazin-3-yl)butanamide [Goodarzi 2009]; 0.000694 mM for 3-(2,3-dihydro-1H-indol-1-yl)-4-(4-methoxyphenyl)-1H-pyrrole-2,5-dione [Goodarzi 2009]; 0.000704 mM for 3-[(3-hydroxyphenyl)amino]-4-phenyl-1H-pyrrole-2,5-dione [Goodarzi 2009]; 0.000828 mM for N-[6-(3-fluorophenyl)-1H-indazol-3-yl]cyclopropanecarboxamide [Goodarzi 2009]; 0.000851 mM for N-[5-(biphenyl-4-yl)-1H-pyrazolo[3,4-b]pyridin-3-yl]butanamide [Goodarzi 2009]; 0.001 mM for N-[6-(2,5-difluorophenyl)-1H-indazol-3-yl]cyclopropanecarboxamide [Goodarzi 2009]; 0.00126 mM for 5-phenyl-1H-pyrazolo[3,4-c]pyridin-3-amine [Goodarzi 2009]; 0.001398 mM for 3-[methyl(phenyl)amino]-4-(3-nitrophenyl)-1H-pyrrole-2,5-dione [Goodarzi 2009]; 0.001412 mM for 3-(4-chlorophenyl)-4-(2,3-dihydro-1H-indol-1-yl)-1H-pyrrole-2,5-dione [Goodarzi 2009]; 0.001478 mM for 3-(3-chlorophenyl)-4-[(3-hydroxyphenyl)amino]-1H-pyrrole-2,5-dione [Goodarzi 2009]; 0.001593 mM for N-[6-(2-methoxyphenyl)-1H-pyrazolo[3,4-b]pyridin-3-yl]cyclopropanecarboxamide [Goodarzi 2009]; 0.002285 mM for 3-(4-chlorophenyl)-4-[methyl(phenyl)amino]-1H-pyrrole-2,5-dione [Goodarzi 2009]; 0.002343 mM for N-(1H-pyrazolo[3,4-b]pyridin-3-yl)butanamide [Goodarzi 2009]; 0.002613 mM for 3-[methyl(phenyl)amino]-4-phenyl-1H-pyrrole-2,5-dione [Goodarzi 2009]; 0.002697 mM for N-(5-phenyl-1H-pyrazolo[4,3-d]pyrimidin-3-yl)butanamide [Goodarzi 2009]; 0.00281 mM for 1-ethyl-3-(5-phenyl-1H-pyrazolo[3,4-b]pyridin-3-yl)urea [Goodarzi 2009]; 0.003572 mM for N-(5-phenyl-1H-pyrazolo[3,4-b]pyridin-3-yl)methanesulfonamide [Goodarzi 2009]; 0.023 mM for N-[6-(4-methoxyphenyl)-1H-pyrazolo[3,4-b]pyridin-3-yl]cyclopropanecarboxamide [Goodarzi 2009]; 0.023 mM for 4-phenyl-1H-pyrazolo[3,4-b]pyridin-3-amine [Goodarzi 2009]; 0.023 mM for 1-methyl-5-phenyl-1H-pyrazolo[3,4-b]pyridin-3-amine [Goodarzi 2009]; 0.023 mM for 5-phenyl[1,2]oxazolo[5,4-b]pyridin-3-amine [Goodarzi 2009]; 0.023 mM for 5-phenyl-1H-pyrrolo[2,3-b]pyridin-3-amine [Goodarzi 2009]; 0.00000012 mM for 3-(1-benzofuran-3-yl)-4-[7-(methoxymethyl)-1-methyl-1H-indol-3-yl]-1H-pyrrole-2,5-dione [Kim 2009]; 0.00000035 mM for 3-(5-fluoro-1-methyl-1H-indol-3-yl)-4-[6-(hydroxymethyl)-1-benzofuran-3-yl]-1H-pyrrole-2,5-dione [Kim 2009]; 0.00000051 mM for 3-(5-bromo-1-methyl-1H-indol-3-yl)-4-[6-(hydroxymethyl)-1-benzofuran-3-yl]-1H-pyrrole-2,5-dione [Kim 2009]; 0.00000095 mM for 3-(6-chloro-5-fluoro-1-methyl-1H-indol-3-yl)-4-[6-(hydroxymethyl)-1-benzofuran-3-yl]-1H-pyrrole-2,5-dione [Kim 2009]
IC50 in Homo sapiens: 0.0000016 mM for 3-(1-benzofuran-3-yl)-4-[5-bromo-1-(3-hydroxypropyl)-1H-indol-3-yl]-1H-pyrrole-2,5-dione [Kim 2009]; 0.0000035 mM for 3-(5-fluoro-1-methyl-1H-indol-3-yl)-4-(6-hydroxy-1-benzofuran-3-yl)-1H-pyrrole-2,5-dione [Kim 2009]; 0.0000051 mM for 3-[6-(hydroxymethyl)-1-benzofuran-3-yl]-4-[7-(hydroxymethyl)-1-methyl-1H-indol-3-yl]-1H-pyrrole-2,5-dione [Kim 2009]; 0.0000054 mM for 3-(1-benzofuran-3-yl)-4-[7-(hydroxymethyl)-1-methyl-1H-indol-3-yl]-1H-pyrrole-2,5-dione [Kim 2009]; 0.000007 mM for 3-(1-benzofuran-3-yl)-4-(5-bromo-1-methyl-1H-indol-3-yl)-1H-pyrrole-2,5-dione [Kim 2009]; 0.0000075 mM for 3-(5-bromo-1-methyl-1H-indol-3-yl)-4-(7-methoxy-1-benzofuran-3-yl)-1H-pyrrole-2,5-dione [Kim 2009]; 0.0000132 mM for 3-[4-(6-ethyl-1-benzofuran-3-yl)-2,5-dioxo-2,5-dihydro-1H-pyrrol-3-yl]-1-methyl-1H-indole-5-carbonitrile [Kim 2009]; 0.000014 mM for 3-(5-fluoro-1-benzofuran-3-yl)-4-(6-hydroxy-1-methyl-1H-indol-3-yl)-1H-pyrrole-2,5-dione [Kim 2009]; 0.000015 mM for 3-(1-benzofuran-3-yl)-4-(6-hydroxy-1-methyl-1H-indol-3-yl)-1H-pyrrole-2,5-dione [Kim 2009]; 0.0000226 mM for 3-[5-(cyclopropylethynyl)-1-methyl-1H-indol-3-yl]-4-(5-fluoro-1-benzofuran-3-yl)-1H-pyrrole-2,5-dione [Kim 2009]; 0.0000238 mM for 3-(5-fluoro-1-methyl-1H-indol-3-yl)-4-[6-(methoxymethyl)-1-benzofuran-3-yl]-1H-pyrrole-2,5-dione [Kim 2009]; 0.0000253 mM for 3-(5-bromo-1-methyl-1H-indol-3-yl)-4-[6-(prop-2-yn-1-yloxy)-1-benzofuran-3-yl]-1H-pyrrole-2,5-dione [Kim 2009]; 0.000026 mM for 3-(1-benzofuran-3-yl)-4-(5-fluoro-1-methyl-1H-indol-3-yl)-1H-pyrrole-2,5-dione [Kim 2009]; 0.0000345 mM for 3-(1-benzofuran-3-yl)-4-(5-iodo-1-methyl-1H-indol-3-yl)-1H-pyrrole-2,5-dione [Kim 2009]; 0.000035 mM for 3-(1-benzofuran-3-yl)-4-(1-methyl-1H-indol-3-yl)-1H-pyrrole-2,5-dione [Kim 2009]; 0.000042 mM for 3-(5-chloro-1-methyl-1H-indol-3-yl)-4-(5-fluoro-1-benzofuran-3-yl)-1H-pyrrole-2,5-dione [Kim 2009]; 0.0000483 mM for 3-(5-bromo-1-methyl-1H-indol-3-yl)-4-[6-(prop-2-en-1-yloxy)-1-benzofuran-3-yl]-1H-pyrrole-2,5-dione [Kim 2009]; 0.000055 mM for 3-(1-benzofuran-3-yl)-4-(7-hydroxy-1-methyl-1H-indol-3-yl)-1H-pyrrole-2,5-dione [Kim 2009]; 0.0000887 mM for 3-(5,7-dibromo-1-methyl-1H-indol-3-yl)-4-(7-methoxy-1-benzofuran-3-yl)-1H-pyrrole-2,5-dione [Kim 2009]; 0.000114 mM for 3-(6-chloro-5-fluoro-1-methyl-1H-indol-3-yl)-4-(7-methoxy-1-benzofuran-3-yl)-1H-pyrrole-2,5-dione [Kim 2009]; 0.000125 mM for 1-(cyclopropylmethyl)-3-[4-(5,6-difluoro-1-benzofuran-3-yl)-2,5-dioxo-2,5-dihydro-1H-pyrrol-3-yl]-1H-indole-5-carbonitrile [Kim 2009]
IC50 in Homo sapiens: 0.000131 mM for 1-(cyclopropylmethyl)-3-[4-(5,6-difluoro-1-benzofuran-3-yl)-2,5-dioxo-2,5-dihydro-1H-pyrrol-3-yl]-1H-indole-5-carbonitrile [Kim 2009]; 0.00016 mM for 3-[6-(benzyloxy)-1-methyl-1H-indol-3-yl]-4-(5-fluoro-1-benzofuran-3-yl)-1H-pyrrole-2,5-dione [Kim 2009]; 0.00018 mM for 3-(7-methoxy-1-benzofuran-3-yl)-4-(1-methyl-1H-indol-3-yl)-1H-pyrrole-2,5-dione [Kim 2009]; 0.00018 mM for 3-(5-fluoro-1-benzofuran-3-yl)-4-(5-iodo-1-methyl-1H-indol-3-yl)-1H-pyrrole-2,5-dione [Kim 2009]; 0.000184 mM for 3-(1-benzofuran-3-yl)-4-(6-chloro-5-fluoro-1-methyl-1H-indol-3-yl)-1H-pyrrole-2,5-dione [Kim 2009]; 0.00022 mM for 3-(1-benzofuran-3-yl)-4-[1-(3-hydroxypropyl)-5-phenoxy-1H-indol-3-yl]-1H-pyrrole-2,5-dione [Kim 2009]; 0.00022 mM for 3-(1-benzofuran-3-yl)-4-(1-methyl-7-phenoxy-1H-indol-3-yl)-1H-pyrrole-2,5-dione [Kim 2009]; 0.000223 mM for 3-(1-benzofuran-3-yl)-4-(6-iodo-5-methoxy-1-methyl-1H-indol-3-yl)-1H-pyrrole-2,5-dione [Kim 2009]; 0.000235 mM for 3-(1-benzofuran-3-yl)-4-(5-cyclopropyl-1-methyl-1H-indol-3-yl)-1H-pyrrole-2,5-dione [Kim 2009]; 0.000247 mM for 3-(5-fluoro-6-iodo-1-methyl-1H-indol-3-yl)-4-(7-methoxy-1-benzofuran-3-yl)-1H-pyrrole-2,5-dione [Kim 2009]; 0.000314 mM for 3-(5,6-difluoro-1-benzofuran-3-yl)-4-(1-methyl-1H-benzo[g]indol-3-yl)-1H-pyrrole-2,5-dione [Kim 2009]; 0.000335 mM for 3-(5-bromo-1-methyl-1H-indol-3-yl)-4-[6-(4-methoxyphenoxy)-1-benzofuran-3-yl]-1H-pyrrole-2,5-dione [Kim 2009]; 0.00036 mM for 3-(1-benzofuran-3-yl)-4-(5-fluoro-1H-indol-3-yl)-1H-pyrrole-2,5-dione [Kim 2009]; 0.00044 mM for 3-(1-benzofuran-3-yl)-4-(6-chloro-5-methoxy-1-methyl-1H-indol-3-yl)-1H-pyrrole-2,5-dione [Kim 2009]; 0.00055 mM for 3-(5-bromo-1-benzofuran-3-yl)-4-(1-methyl-1H-indol-3-yl)-1H-pyrrole-2,5-dione [Kim 2009]; 0.00067 mM for 3-(5-fluoro-1-benzofuran-3-yl)-4-(1H-indol-3-yl)-1H-pyrrole-2,5-dione [Kim 2009]; 0.00069 mM for 3-(1-benzofuran-3-yl)-4-(5-hydroxy-1H-indol-3-yl)-1H-pyrrole-2,5-dione [Kim 2009]; 0.000708 mM for 3-(5H-[1,3]dioxolo[4,5-f]indol-7-yl)-4-(5-fluoro-1-benzofuran-3-yl)-1H-pyrrole-2,5-dione [Kim 2009]; 0.000831 mM for 3-(7-methoxy-1-benzofuran-3-yl)-4-[1-methyl-6-(trifluoromethyl)-1H-indol-3-yl]-1H-pyrrole-2,5-dione [Kim 2009]; 0.000866 mM for 3-(6-chloro-5-fluoro-1-methyl-1H-indol-3-yl)-4-(6-methoxy-1-benzofuran-3-yl)-1H-pyrrole-2,5-dione [Kim 2009]; 0.0009 mM for 3-(1-benzofuran-3-yl)-4-[6-(benzyloxy)-1-methyl-1H-indol-3-yl]-1H-pyrrole-2,5-dione [Kim 2009]; 0.00104 mM for 3-(6-chloro-5-fluoro-1-methyl-1H-indol-3-yl)-4-[6-(cyclopropylmethoxy)-1-benzofuran-3-yl]-1H-pyrrole-2,5-dione [Kim 2009]
IC50 in Homo sapiens: 0.001304 mM for 3-(1-benzofuran-3-yl)-4-[1-methyl-5-(morpholin-4-yl)-1H-indol-3-yl]-1H-pyrrole-2,5-dione [Kim 2009]; 0.00165 mM for 3-(1-benzofuran-3-yl)-4-[5-(benzyloxy)-1H-indol-3-yl]-1H-pyrrole-2,5-dione [Kim 2009]; 0.004092 mM for 3-(6-chloro-5-fluoro-1-methyl-1H-indol-3-yl)-4-[6-(cyclobutylmethoxy)-1-benzofuran-3-yl]-1H-pyrrole-2,5-dione [Kim 2009]; 0.007 mM for 3-[6-(4-chlorophenyl)-5-fluoro-1-methyl-1H-indol-3-yl]-4-(7-methoxy-1-benzofuran-3-yl)-1H-pyrrole-2,5-dione [Kim 2009]; 0.000028 mM for staurosporine (pH and temperature not specified in the publication) [Ye 2013]; 0.0001 mM for 3-(1-(3-morpholinopropyl)-1H-indol-3-yl)-4-(1H-pyrrol-3-yl)-1H-pyrrole-2,5-dione (pH and temperature not specified in the publication) [Ye 2013]; 0.00015 mM for 3-(1-(3-hydroxypropyl)-1H-indol-3-yl)-4-(1H-pyrrol-3-yl)-1H-pyrrole-2,5-dione (pH and temperature not specified in the publication) [Ye 2013]; 0.00016 mM for 3-(6-fluoro-1-(3-morpholinopropyl)-1H-indol-3-yl)-4-(1Hpyrrol-3-yl)-1H-pyrrole-2,5-dione (pH and temperature not specified in the publication) [Ye 2013]; 0.00021 mM for 3-(1-(3-(1H-imidazol-1-yl)propyl)-1H-indol-3-yl)-4-(1H-pyrrol-3-yl)-1H-pyrrole-2,5-dione (pH and temperature not specified in the publication) [Ye 2013]; 0.00026 mM for 3-(1-methyl-1H-indol-3-yl)-4-(1H-pyrrol-3-yl)-1H-pyrrole-2,5-dione (pH and temperature not specified in the publication) [Ye 2013]; 0.00036 mM for 3-(6-chloro-1-(3-morpholinopropyl)-1H-indol-3-yl)-4-(1H-pyrrol-3-yl)-1H-pyrrole-2,5-dione (pH and temperature not specified in the publication) [Ye 2013]; 0.00053 mM for 3-(1-(4-morpholinobutyl)-1H-indol-3-yl)-4-(1H-pyrrol-3-yl)-1H-pyrrole-2,5-dione (pH and temperature not specified in the publication) [Ye 2013]; 0.00057 mM for 3-(5-methoxy-1-(3-morpholinopropyl)-1H-indol-3-yl)-4-(1H-pyrrol-3-yl)-1H-pyrrole-2,5-dione (pH and temperature not specified in the publication) [Ye 2013]; 0.00101 mM for 3-(6-bromo-1-(3-morpholinopropyl)-1H-indol-3-yl)-4-(1H-pyrrol-3-yl)-1H-pyrrole-2,5-dione (pH and temperature not specified in the publication) [Ye 2013]; 0.00129 mM for 3-(1-(3-(piperidin-1-yl)propyl)-1H-indol-3-yl)-4-(1H-pyrrol-3-yl)-1H-pyrrole-2,5-dione (pH and temperature not specified in the publication) [Ye 2013]; 0.00192 mM for 3-(1H-indol-3-yl)-4-(1H-pyrrol-3-yl)-1H-pyrrole-2,5-dione (pH and temperature not specified in the publication) [Ye 2013]; 0.00204 mM for 3-(1H-imidazol-1-yl)-4-(1-(3-morpholinopropyl)-1H-indol-3-yl)-1H-pyrrole-2,5-dione (pH and temperature not specified in the publication) [Ye 2013]
IC50 in Homo sapiens: 0.00424 mM for 3-phenyl-4-(1H-pyrrol-3-yl)-1H-pyrrole-2,5-dione (pH and temperature not specified in the publication) [Ye 2013]; 0.00645 mM for 3-(1-(2-morpholinoethyl)-1H-indol-3-yl)-4-(1H-pyrrol-3-yl)-1H-pyrrole-2,5-dione (pH and temperature not specified in the publication) [Ye 2013]; 0.0116 mM for 3-(1-(3-morpholinopropyl)-1H-indol-3-yl)-4-(1H-1,2,4-triazol-1-yl)-1H-pyrrole-2,5-dione (pH and temperature not specified in the publication) [Ye 2013]; 0.01186 mM for 3-(naphthalen-1-yl)-4-(1H-pyrrol-3-yl)-1H-pyrrole-2,5-dione (pH and temperature not specified in the publication) [Ye 2013]; 0.0000021 mM for 3-[1H-indol-3-yl]-4-[2-[4-methylpiperazin-1-yl]quinazolin-4-yl]-1H-pyrrole-2,5-dione (pH and temperature not specified in the publication) [Kumar Dasappa 2013]; 0.00013 mM for 4-[1-cyclohexyl-4-[4-fluorophenyl]-1H-imidazol-5-yl]pyrimidin-2-amine (pH and temperature not specified in the publication) [Kumar Dasappa 2013]; 0.00035 mM for 7-methoxy-1-methyl-9h-betacarboline (pH and temperature not specified in the publication) [Kumar Dasappa 2013]; 0.0019 mM for 5-[2-phenylpyrazolo[1,5-a]pyridin-3-yl]-1h-pyrazolo[3,4-c]pyridazin-3-amine (pH and temperature not specified in the publication) [Kumar Dasappa 2013]; 0.002 mM for (4-amino-2-((4-chlorophenyl)amino)thiazol-5-yl)(3-nitrophenyl)methanone (pH and temperature not specified in the publication) [Kumar Dasappa 2013]; 0.0032 mM for [3R]-1-[5-methyl-7Hpyrrolo[2,3-d]pyrimidin-4-yl]pyrrolidin-3-amine (pH and temperature not specified in the publication) [Kumar Dasappa 2013]; 0.0032 mM for N-[3-cyano-6-[3-[1-piperidinyl]propanoyl]-4,5,6,7-tetrahydrothieno[2,3-c]pyridin-2-yl]1-naphthalenecarboxamide (pH and temperature not specified in the publication) [Kumar Dasappa 2013]; 0.00012 mM for 3-((5-((4-amino-4-methylcyclohexyl)amino)-pyrrolo[2,1-f][1,2,4] triazin-4-yl)amino)-5-bromophenol (isoform TTBK1, pH and temperature not specified in the publication) [Nozal 2019]
Specific activity in Homo sapiens: 0.26 µmol/min/mg (in the presence of Mg2+) [Sato 2006]; 0.57 µmol/min/mg (in the presence of Mn2+) [Sato 2006]
Function in Homo sapiens: malfunction (inhibition of glycogen synthase kinase-3 increases beta-catenin concentration in the cytoplasm) [Yamauchi 2010]; physiological function (increased GSK-3 correlates with increased cell death, GSK-3 plays a very important role in L-DOPA neurotoxicity, as well as in neurodegeneration) [Koh 2009]; physiological function (glycogen synthase kinase-3 regulates the phosphorylation of severe acute respiratory syndrome coronavirus nucleocapsid protein and viral replication) [Wu 2009]; physiological function (GSK-3-regulated signal transduction pathways are important for stem cell maintenance and may be involved in events controlling cell differentiation) [Dobocan 2009]; physiological function (GSK3 negatively regulates mycobacteria-induced interleukin-10 production in human monocytes) [Chan 2009]; physiological function (GSK-3 activity is required for tau filaments to inhibit kinesin-dependent FAT) [LaPointe 2009]; malfunction (inactivation of glycogen synthase kinase-3beta suppresses mitochondrial permeability transition pore opening and protects cardiomyocytes) [Miura 2009b]; physiological function (activation of GSK-3beta results in the inhibition of the Wnt signaling pathway) [Takahashi-Yanaga 2009]; malfunction (the deletion of the C-terminal tail of slicing variant GSK-3beta2 results in considerable reduction of tau phosphorylation activity as compared with GSK-3beta1) [Saeki 2011]; glycogen synthase kinase-3beta2 has lower phosphorylation activity to tau than glycogen synthase kinase-3beta1. The lower tau phosphorylation activity of GSK-3beta2 is due to the weak interaction of its C-terminal tail with tau [Saeki 2011]; physiological function (glycogen synthase kinase-3beta (GSK-3beta) is a serine/threonine kinase that phosphorylate protein substrates involved in Alzheimer's disease (AD), such as microtubule-associated protein tau and amyloid precursor protein (APP). Splicing variant GSK-3beta2 has lower phosphorylation activity to tau at Alzheimer disease-relevant epitope Ser396 than GSK-3b 1 in cells, whereas the two variants exhibit equivalent levels of phosphorylation activities to amyloid precursor protein. Tau is an unfavorable substrate of GSK-3beta2. Changes in the balance of GSK-3beta2/-3beta1 in neurons underlie tau hyperphosphorylation in Alzheimer's disease. The intracellular domain Thr668 of APP is phosphorylated by GSK-3beta, the phosphorylation regulates APP function and metabolism) [Saeki 2011]; evolution (TTBK2 is a serine/threonine protein kinase of the CK1 superfamily) [Liao 2015]

References:
[Sato 2006] Sato, S.; Cerny, R.L.; Buescher, J.L.; Ikezu, T. Tau-tubulin kinase 1 (TTBK1), a neuron-specific tau kinase candidate, is involved in tau phosphorylation and aggregation (2006), J. Neurochem., 98, 1573-1584.
[Yamauchi 2010] Yamauchi, K.; Kurosaka, A. Expression and function of glycogen synthase kinase-3 in human hair follicles (2010), Arch. Dermatol. Res., 302, 263-270.
[Saitoh 2009] Saitoh, M.; Kunitomo, J.; Kimura, E.; Hayase, Y.; Kobayashi, H.; Uchiyama, N.; Kawamoto, T.; Tanaka, T.; Mol, C.D.; Dougan, D.R.; Textor, G.S.; Snell, G.P.; Itoh, F. Design, synthesis and structure-activity relationships of 1,3,4-oxadiazole derivatives as novel inhibitors of glycogen synthase kinase-3beta (2009), Bioorg. Med. Chem., 17, 2017-2029.
[Ye 2009] Ye, Q.; Xu, G.; Lv, D.; Cheng, Z.; Li, J.; Hu, Y. Synthesis and biological evaluation of novel 4-azaindolyl-indolyl-maleimides as glycogen synthase kinase-3beta (GSK-3beta) inhibitors (2009), Bioorg. Med. Chem., 17, 4302-4312.
[Koh 2009] Koh, S.H.; Kim, S.H.; Kim, H.T. Role of glycogen synthase kinase-3 in L-DOPA-induced neurotoxicity (2009), Expert. Opin. Drug Metab. Toxicol., 5, 1359-1368.
[Wu 2009] Wu, C.H.; Yeh, S.H.; Tsay, Y.G.; Shieh, Y.H.; Kao, C.L.; Chen, Y.S.; Wang, S.H.; Kuo, T.J.; Chen, D.S.; Chen, P.J. Glycogen synthase kinase-3 regulates the phosphorylation of severe acute respiratory syndrome coronavirus nucleocapsid protein and viral replication (2009), J. Biol. Chem., 284, 5229-5239.
[Dobocan 2009] Dobocan, M.C.; Sadvakassova, G.; Congote, L.F. Chaperonin 10 as an endothelial-derived differentiation factor: role of glycogen synthase kinase-3 (2009), J. Cell. Physiol., 219, 470-476.
[Goodarzi 2009] Goodarzi, M.; Freitas, M.P.; Jensen, R. Feature selection and linear/nonlinear regression methods for the accurate prediction of glycogen synthase kinase-3beta inhibitory activities (2009), J. Chem. Inf. Model., 49, 824-832.
[Chan 2009] Chan, M.M.; Cheung, B.K.; Li, J.C.; Chan, L.L.; Lau, A.S. A role for glycogen synthase kinase-3 in antagonizing mycobacterial immune evasion by negatively regulating IL-10 induction (2009), J. Leukoc. Biol., 86, 283-291.
[Kim 2009] Kim, K.H.; Gaisina, I.; Gallier, F.; Holzle, D.; Blond, S.Y.; Mesecar, A.; Kozikowski, A.P. Use of molecular modeling, docking, and 3D-QSAR studies for the determination of the binding mode of benzofuran-3-yl-(indol-3-yl)maleimides as GSK-3beta inhibitors (2009), J. Mol. Model., 15, 1463-1479.
[LaPointe 2009] LaPointe, N.E.; Morfini, G.; Pigino, G.; Gaisina, I.N.; Kozikowski, A.P.; Binder, L.I.; Brady, S.T. The amino terminus of tau inhibits kinesin-dependent axonal transport: implications for filament toxicity (2009), J. Neurosci. Res., 87, 440-451.
[Miura 2009b] Miura, T.; Nishihara, M.; Miki, T. Drug development targeting the glycogen synthase kinase-3beta (GSK-3beta)-mediated signal transduction pathway: role of GSK-3beta in myocardial protection against ischemia/reperfusion injury (2009), J. Pharmacol. Sci., 109, 162-167.
[Takahashi-Yanaga 2009] Takahashi-Yanaga, F.; Sasaguri, T. Drug development targeting the glycogen synthase kinase-3beta (GSK-3beta)-mediated signal transduction pathway: Inhibitors of the Wnt/beta-catenin signaling pathway as novel anticancer drugs (2009), J. Pharmacol. Sci., 109, 179-183.
[Ye 2013] Ye, Q.; Li, M.; Zhou, Y.B.; Cao, J.Y.; Xu, L.; Li, Y.J.; Han, L.; Gao, J.R.; Hu, Y.Z.; Li, J. Design, synthesis, and evaluation of 3-aryl-4-pyrrolyl-maleimides as glycogen synthase kinase-3beta inhibitors (2013), Arch. Pharm., 346, 349-358.
[Saeki 2011] Saeki, K.; Machida, M.; Kinoshita, Y.; Takasawa, R.; Tanuma, S. Glycogen synthase kinase-3beta2 has lower phosphorylation activity to tau than glycogen synthase kinase-3beta1 (2011), Biol. Pharm. Bull., 34, 146-149.
[Liao 2015] Liao, J.C.; Yang, T.T.; Weng, R.R.; Kuo, C.T.; Chang, C.W. TTBK2: a tau protein kinase beyond tau phosphorylation (2015), BioMed Res. Int., 2015, 575170.
[Kumar Dasappa 2013] Kumar Dasappa, J.; Nagendra, H.G. Preferential selectivity of inhibitors with human tau protein kinase gsk3beta elucidates their potential roles for off-target Alzheimers therapy (2013), Int. J. Alzheimers Dis., 2013, 809386.
[Nozal 2019] Nozal, V.; Martinez, A. Tau tubulin kinase 1 (TTBK1), a new player in the fight against neurodegenerative diseases (2019), Eur. J. Med. Chem., 161, 39-47 .